CDC25s (CDC25 homologs (A, B, C))
Signalling relations curated in SPIKE. Organism: Homo sapiens.
Cdc25 activates cyclin dependent kinases by the removal of phosphates from residues in the Cdk active site

- Family with members: CDC25B, CDC25C, CDC25A